NNMT: pathway-derived functional interactions
Reactome functional interaction network. Organism: Homo sapiens.

- NNMT is acted on by [expression control] STAT3.